Fused-Smurf ubiquitin ligase complex
Organism: Drosophila melanogaster
Complex Portal accession: CPX-1897

Regulates ubiquitination and proteolysis of the BMP receptor Thickveins in cystoblasts, potentially by controlling Tkv ubiquitination and degradation.

Gene Ontology: Fused-Smurf ubiquitin ligase complex (GO:1990353); ubiquitin-protein ligase activity (GO:0004842); ubiquitin-dependent protein catabolic process (GO:0006511); regulation of BMP signaling pathway (GO:0030510)

Components:
- fu (Serine/threonine-protein kinase fused, UniProt P23647)
- Smurf (E3 ubiquitin-protein ligase Smurf1, UniProt Q9V853)

EC: 6.3.2
Evidence: physical interaction evidence used in manual assertion (ECO:0000353); intact:EBI-3405413